# CV1900 regulon

Organism: Chromobacterium violaceum ATCC 12472
Source: RegPrecise 3
Regulator type: Transcription factor
Size: 3 genes in 3 operons
Method: comparative genomics reconstruction; positions are relative to the first gene's start codon

Regulated operons:
- PF01810. Site: ATCTGTAACCAGAT-(17)-ATCTGTATCCATCA at -115 (score 9.2). Genes: PF01810 (CV1901): Transporter, LysE family.
- CV1900. Site: AATTGAGACCATAA-(17)-AACTGTTACGGTCG at -110 (score 7.8). Genes: CV1900 (CV1935): Transcriptional regulator, GntR family.
- PF01810. Site: AACTGTTATGGTCT-(17)-ATCTGTAATTGTCC at -132 (score 6.3). Genes: PF01810 (CV1936): Transporter, LysE family.

Biological process: Metabolite transport
Regulator family: GntR/MocR
Regulator locus tag: CV1900, CV1935
Regulog: CV1900 - Various betaproteobacteria
